Relations of Homo sapiens VCX in Comparative Toxicogenomics Database, through Pathway Commons

VCX is affected by N-nitrosodiethylamine [PMID 21527772]; S-(1,2-dichlorovinyl)-L-cysteine [PMID 35811015]; benzo[a]pyrene [PMID 27901495]; cisplatin [PMID 21791302]; lipopolysaccharide [PMID 35811015]; panobinostat [PMID 21791302].